Enzyme: beta-sesquiphellandrene synthase
EC 4.2.3.123
Class: Lyases > Carbon-oxygen lyases > Acting on phosphates
Systematic name: (2E,6E)-farnesyl-diphosphate diphosphate-lyase (cyclizing, beta-sesquiphellandrene-forming)
Also called: Tps1; Os08g07100 (gene name)

Reaction
* (2E,6E)-farnesyl diphosphate = beta-sesquiphellandrene + diphosphate

Reactions in KEGG
* trans,trans-Farnesyl diphosphate <=> beta-Sesquiphellandrene + Diphosphate (R09976)

Substrates
* (2E,6E)-farnesyl diphosphate

Products
* beta-sesquiphellandrene; diphosphate

Orthologs
* beta-sesquiphellandrene synthase (TPS2, K22061)

History
* EC 4.2.3.123 created 2012

References
* Zhuang X et al. Dynamic evolution of herbivore-induced sesquiterpene biosynthesis in sorghum and related grass crops. Plant J 69:70-80 (2012) PMID:21880075
